Venglustat malate (JAN/USAN)
KEGG drug D11634

Properties
* Formula: C20H24FN3O2S. C4H6O5
* Exact mass: 523.1789
* Mol weight: 523.58

Efficacy
* Glucosylceramide synthase inhibitor

Comment
* Treatment of Fabry disease (FD), Gaucher disease type 3 (GD3), Glucocerebrosidase gene-associated Parkinson disease (GBA-PD) and Autosomal dominant polycystic kidney disease (ADPKD)
* Chemical structure group: DG03067

Cross-references
* CAS: 1629063-78-0
* PubChem: 405226501
